Causal activity model. Organism: Schizosaccharomyces pombe.

1. activity of ina17 (part of INA complex) [GO_REF:0000015]
   input: atp4; atp5
   occurs in: mitochondrial inner membrane [GO_REF:0000111]
   part of: mitochondrial proton-transporting ATP synthase complex assembly [GO_REF:0000024]
   is constitutively upstream of step 9 (proton-transporting ATP synthase complex proton-transporting ATP synthase activity, rotational mechanism) [GO_REF:0000015]

2. activity of ina22 (part of INA complex) [GO_REF:0000015]
   input: atp4; atp5
   occurs in: mitochondrial inner membrane [GO_REF:0000111]
   part of: mitochondrial proton-transporting ATP synthase complex assembly [GO_REF:0000024]
   is constitutively upstream of step 9 (proton-transporting ATP synthase complex proton-transporting ATP synthase activity, rotational mechanism) [GO_REF:0000015]

3. metalloendopeptidase activity, enabled by atp23 [PMID 17135288]
   input: atp6
   occurs in: mitochondrial intermembrane space [PMID 17135288]
   part of: mitochondrial proton-transporting ATP synthase complex assembly [GO_REF:0000033]
   is constitutively upstream of step 9 (proton-transporting ATP synthase complex proton-transporting ATP synthase activity, rotational mechanism) [PMID 17135288]

4. protein folding chaperone, enabled by atp10 [PMID 17135288]
   input: atp6
   occurs in: matrix side of mitochondrial inner membrane [PMID 17135288]
   part of: mitochondrial proton-transporting ATP synthase complex assembly [GO_REF:0000033]
   is constitutively upstream of step 9 (proton-transporting ATP synthase complex proton-transporting ATP synthase activity, rotational mechanism) [PMID 17135288]

5. activity of fmc1 [GO_REF:0000015]
   occurs in: mitochondrial matrix [GO_REF:0000033]
   part of: mitochondrial proton-transporting ATP synthase complex assembly [GO_REF:0000033]
   is constitutively upstream of step 7 (atp11 protein folding chaperone) [GO_REF:0000015]; step 6 (atp12 unfolded protein holdase activity) [GO_REF:0000015]

6. unfolded protein holdase activity, enabled by atp12 [PMID 14701807]
   input: atp1
   occurs in: mitochondrial matrix [GO_REF:0000024]
   part of: mitochondrial proton-transporting ATP synthase complex assembly [GO_REF:0000033]
   is constitutively upstream of step 9 (proton-transporting ATP synthase complex proton-transporting ATP synthase activity, rotational mechanism)

7. protein folding chaperone, enabled by atp11 [GO_REF:0000051]
   input: atp2
   occurs in: mitochondrial matrix [GO_REF:0000024]
   part of: mitochondrial proton-transporting ATP synthase complex assembly [GO_REF:0000033]
   is constitutively upstream of step 9 (proton-transporting ATP synthase complex proton-transporting ATP synthase activity, rotational mechanism) [GO_REF:0000051]

8. activity of SPAC1834.10c [GO_REF:0000015]
   occurs in: mitochondrial inner membrane [PMID 24576557]
   part of: mitochondrial proton-transporting ATP synthase complex assembly [GO_REF:0000033]
   is constitutively upstream of step 9 (proton-transporting ATP synthase complex proton-transporting ATP synthase activity, rotational mechanism) [GO_REF:0000015]

9. proton-transporting ATP synthase activity, rotational mechanism, enabled by proton-transporting ATP synthase complex [PMID 15282184]
   occurs in: mitochondrial inner membrane [GO_REF:0000051]
   part of: proton motive force-driven mitochondrial ATP synthesis (part of oxidative phosphorylation) [PMID 15282184]

Gene products: SPAC1834.10c, atp1, atp10, atp11, atp12, atp2, atp23, atp4, atp5, atp6, fmc1, ina17, ina22

Model: mitochondrial proton-transporting ATP synthase complex assembly (GO:0033615)